MNXR106348: cyclobutadipyrimidine (in DNA) pyrimidine-lyase

Reaction: 2 pyrimidine 2'-deoxyriboside 5'-phosphate (MNXM12823) = cyclobutadipyrimidine bis(deoxyribonucleotide) (MNXM48088)
Not balanced or not checked.
Compounds:
- pyrimidine 2'-deoxyriboside 5'-phosphate (MNXM12823; chebi:8676), C9H14N2O6P, charge 1, SMILES O=P(O)(O)OC[C@H]1O[C@@H]([N+]2=CC=CN=C2)C[C@@H]1O
- cyclobutadipyrimidine bis(deoxyribonucleotide) (MNXM48088; chebi:18326)
EC numbers: 4.1.99.3 (deoxyribodipyrimidine photo-lyase)

The same reaction in each source database:
- KEGG R00034 (cyclobutadipyrimidine (in DNA) pyrimidine-lyase): Cyclobutadipyrimidine <=> 2 Pyrimidine 5'-deoxynucleotide
- ModelSEED rxn00027 (Cyclobutadipyrimidine (in DNA) pyrimidine-lyase; R00034): Cyclobutadipyrimidine = 8 H+ + 2 Pyrimidine 5'-deoxynucleotide
